# Nicotinate <=> 3,6-Dihydronicotinic acid
KEGG reaction R08426

[Equation]
Nicotinate <=> 3,6-Dihydronicotinic acid

[Compounds]
- Nicotinate (C00253, C6H5NO2)
- 3,6-Dihydronicotinic acid (C16671, C6H7NO2)

[Substrate-product pairs]
- Nicotinate / 3,6-Dihydronicotinic acid (RC02161)

[Pathways]
- Tropane, piperidine and pyridine alkaloid biosynthesis (map00960)
- Biosynthesis of secondary metabolites (map01110)

[Comment]
- oxidoreduction
- incomplete reaction
